Biosynthesis of polyhydroxyalkanoic acids in Ectothiorhodospira shaposhnikovii

Organism: Ectothiorhodospira shaposhnikovii (NCBI taxon 1054)
Biosynthetic class: other
Locus: AF307334.1
Annotation: completeness unknown, quality questionable.

Compounds
- polyhydroxyalkanoic acids

Genes, in cluster order
- phaB (AAG30255.1; 208 aa, - strand): NADPH-dependent acetoacetyl CoA reductase. predicted role: biosynthetic, additional; domain order PKS_KR
- phaP (AAG30256.1; 123 aa, - strand): phasin
- AAG30257.1 (114 aa, - strand): unknown
- phaA (AAG30258.1; 394 aa, - strand): beta-ketothiolase. predicted role: biosynthetic, additional; domains ketoacyl-synt
- AAG30261.1 (327 aa, + strand): unknown
- phaE (AAG30260.1; 371 aa, + strand): PHA synthase subunit PhaE
- phaC (AAG30259.1; 355 aa, + strand): PHA synthase subunit PhaC. predicted role: biosynthetic, additional; domains PF00561

References: PMID 14715006